One subsystem of iSynCJ816, a genome-scale metabolic model of Synechocystis sp. PCC 6803: 2 reactions.
The model file names no subsystems; reactions are grouped by the subsystem or pathway that their identifiers have in BiGG, VMH, KEGG or MetaCyc, so a group may be only a fragment of its pathway.

- Bicarbonate [extracellular space] ⇌ Bicarbonate [periplasm]. Bicarbonate transport via diffusion (extracellular to periplasm), no gene assigned. Rhea 28697, 28698; MetaNetX MNXR100484.
- Carbon monoxide [extracellular space] ⇌ Carbon monoxide [periplasm]. Co transport via diffusion (extracellular to periplasm), no gene assigned. MetaNetX MNXR96863.

Subsystem: Transport, Outer Membrane